Caption: Schematic outline for the involvement of pl-VDAC-1 in neuroprotection in a mouse model expressing human V12-Ha-RAS in postmitotic neurons. Ha-RAS is anchored to the cytoplasmic membrane by two palmitoyl (black) and one farnesyl (grey) anchors. Guanine–nucleotide exchange factors (GEF) activate RAS by the exchange of GDP to GTP. V12-Ha-RAS is locked in its GTP-bound state because it cannot be inactivated by GTPase-activating proteins (GAP) due to the V12 mutation. V12-Ha-RAS then permanently activates the mitogen activated protein kinase (MAPK) signal transduction via rapidly activated fibrosarcoma (RAF), MAPK/ERK kinase (MEK), and extracellular-signal-regulated-kinase (ERK). MEK promotes BRAF activation through allosteric control of KSR proteins, with a kinase suppressor of RAS (KSR) serving as a molecular scaffold for effective signalling. Phosphorylations are indicated by yellow circles with Pi. MEK can be inhibited by U0126, resulting in a blockage of the downstream signalling. In the nucleus, a dimer of activated ERK stimulates the transcription of certain genes. The VDAC-1 mRNA becomes alternatively spliced into pl-VDAC-1 mRNA and mt-VDAC-1 mRNA. The level of pl-VDAC-1 mRNA is selectively decreased by the activation of the RAS/MAPK pathway in comparison to wild-type mice. In mouse, the pl-VDAC-1 requires a signal peptide guiding the VDAC-1 to the plasmalemmal membrane; this sequence is schematically outlined in red in the pl-VDAC-1 mRNA. Upon translation, the mt-VDAC-1 is inserted into the outer mitochondrial membrane (OMM), while the pl-VDAC-1 is passed by the endoplasmic reticulum and the Golgi apparatus and directly inserted into the cell membrane. In this mouse model, a reduced expression of pl-VDAC-1 causes neuroprotection, which is phenocopied by the extracellular application of an anti-VDAC-1 antibody, resulting in channel blocking. The first 100 N-terminal amino acids of VDAC-1 are the target of the used anti-VDAC-1 antibody. Mt-VDAC-1 and pl-VDAC-1 are shown in their three-dimensional protein structure (3EMN; [21]). Black thin arrows guide through different steps, while small dark red arrows pointing downwards represent decreased mRNA level or decreased protein expression level, respectively. An unchanged mRNA level is indicated by a dark red equal sign. A T-ending arrow indicates inhibition. The meaning of the arrows remains the same for all subsequent figures. This figure was created in https://BioRender.com/wxdvjtc (accessed on 19 June 2025) in a modification from [118]
Paper: Is the Voltage-Dependent Anion Channel a Major Player in Neurodegenerative Diseases?. Sebastian Neumann, et al. Int J Mol Sci. 2025 Jul;26(13). PMC12250179, F2
Pathway figure: Schematic outline for the involvement of pl-VDAC-1 in neuroprotection in a mouse model expressing human V12-Ha-RAS in postmitotic neurons
